Text mining of the figure suggests these Homo sapiens genes: GNE, NPL, SLC35A1, SLC17A5

Caption: Intracellular free Neu5Ac metabolism comprises three processes:(A) Cytoplasmic free Neu5Ac biosynthesis is initiated with the conversion of UDP-N-acetyl glucosamine (UDP-GlcNAc) in a few enzymatic steps to Neu5Ac, which is activated in the nucleus to CMP-Neu5Ac and then transported back to the cytosol [, , ]. Cytosolic CMP-Neu5Ac is transported into the Golgi by SLC35A1 [] where it serves as a substrate for sialyltransferases that sialylate nascent glycans []. Cytosolic CMP-Neu5Ac also strongly feedback-inhibits the first committed enzyme of sialic acid biosynthesis, UDP-GlcNAc 2 epimerase, providing negative feedback regulation of de novo cytoplasmic Neu5Ac synthesis [, ].(B) Intralysosomal free Neu5Ac salvage occurs through recycling of glycans (glycoproteins, gangliosides) through endocytosis by the endo-lysosomal system, where lysosomal enzymes degrade the glycans into their individual building block molecules, including individual monosaccharides. Free Neu5Ac is released from glycans by neuraminidase enzymes [, ]. Neu5Ac is then transported from the lysosomal lumen into the cytosol by SLC17A5 [].(C) The fate of salvaged free Neu5Ac in the cytoplasm is unclear. A portion may be excreted from the cell, recycled in the Neu5Ac biosynthesis pathway for direct synthesis of CMP-Neu5Ac, or degraded/catabolized by N-acetylneuraminate pyruvate lyase (NPL) [] into ManNAc and pyruvate. The ManNAc generated in the cytoplasm can either directly re-enter the Neu5Ac biosynthesis pathway or can be converted to N-acetylglycosamine (GlcNAc) for entry in the hexosamine pathway [].Several rare genetic disorders are associated with these pathways: (1) GNE myopathy (MIM#605820; ~950 reported cases []); (2) N-acetylneuraminic acid phosphate synthase (NANS) deficiency (MIM#605202; ~9 cases []); and (3) deficiency of SLC35A1, CDGIIf (MIM#603585; ~3 cases []) are characterized by decreased sialylation of glycans; (4) Sialidosis (MIM#256550; >100 cases []) is characterized by lysosomal accumulation of sialylated glycans. Three disorders are associated with increased urinary excretion of free Neu5Ac: (5) Sialuria (MIM#269921; ~ 11 cases []); (6) FSASD (MIM#269920, #604369; ~200 cases []); and (7) NPL deficiency (2 cases []).
Paper: Free Sialic Acid Storage Disorder: Progress and Promise. Marjan Huizing, et al. Neurosci Lett. ;755:135896-135896. PMC8175077, F2
Pathway figure: Intracellular Free Neu5Ac Metabolism and Associated Genetic Disorders
